8-Bromo Cyclic Adenosine Monophosphate
Papio, Comparative Toxicogenomics Database, MeSH D015124

Interactions in context:
- 8-Bromo Cyclic Adenosine Monophosphate inhibits the reaction [F2 protein results in increased expression of SERPINE1 protein] (PMID 9579636)
